zinc fingers and homeoboxes protein 2
KEGG ortholog K24880
Symbol: ZHX2

Functional classification
KEGG Orthology (KO) > Brite Hierarchies > Protein families: genetic information processing > Transcription factors
Transcription factors > Eukaryotic type > Helix-turn-helix > Homeo domain ZF

Genes in model organisms
Homo sapiens (human): ZHX2
Mus musculus (house mouse): Zhx2
Rattus norvegicus (rat): Zhx2
Danio rerio (zebrafish): zhx2b, zhx2a

References
Kawata H et al. Zinc-fingers and homeoboxes (ZHX) 2, a novel member of the ZHX family, functions as a transcriptional repressor. Biochem J 373:747-57 (2003) doi:10.1042/BJ20030171
